Organism: Drosophila melanogaster

Components:
1. Sec23 (UniProt A0A0B4K5Z8)
2. Sec31 (UniProt A0A0B4LEZ1)
3. Sec24AB (UniProt A1Z813)
4. Sec24CD (UniProt M9PC99)
5. Sec13 (Protein SEC13 homolog, UniProt Q9V3J4)
6. Sar1 (UniProt Q9VD29)

Evidence: biological system reconstruction evidence based on inference from background scientific knowledge used in manual assertion (ECO:0005547)
References: PMID 23902691

Complex: COPII vesicle coat complex
Complex Portal accession: CPX-2400

Mediates formation of the membrane vesicles that export newly synthesised proteins from the endoplasmic reticulum.

Properties: Upon exchange of GDP for GTP (catalysed by SEC12), SAR1 exposes an N-terminal amphipathic helix that inserts into the outer ER membrane leaflet, promoting curvature. SAR1 recruits SEC23/24 to the membrane to form the inner layer of the COPII coat. SEC24 binds transport cargo while SEC23 interacts with SAR1 and recruits the outer COPII components (SEC13/31) that form a cage around the vesicle by self-assembling into a polyhedron. The inner and outer proteins each form lattice structures. Both coats may help to reshape the membrane, and the inner-coat and outer-coat lattices move with respect to each other. These flexible properties could allow the coat to assemble on membranes with different shapes and curvatures, forming COPII vesicles with distinct sizes and shapes that can carry a range of cargoes.

Gene Ontology: endoplasmic reticulum (GO:0005783); positive regulation of protein exit from endoplasmic reticulum (GO:0070863); positive regulation of ER to Golgi vesicle-mediated transport (GO:1902953); COPII vesicle coat (GO:0030127)